Caption: SARS-CoV-2 infection down-regulates ACE2 expression and leads to the production of pro-inflammatory mediators, such as IL-6 []. Angiotensin-I (Ang-I) is converted into Ang-II by the ACE in the extracellular space. ACE2 is able to further cleave Ang-II to Ang(1-7), which binds MasR receptors on the cell surface and promotes anti-inflammatory, vasodilation and anti-fibrotic effects []. Since ACE2 is down-regulated during viral infection, this event will lead to the accumulation of Ang-II and binding to AT1R receptors on cellular membrane. AT1R signals through JAK-STAT and induces fibrosis, pro-inflammatory gene expression and vasoconstriction [,]. Multiple organs express ACE2 and are target for SARS-CoV-2. As they lose ACE2-mediated protection, Ang-II signaling contributes to the pathological findings observed in COVID-19 patients, such as disseminated coagulopathy and acute tissue damage [].
Paper: Correction: Unpuzzling COVID-19: tissue-related signaling pathways associated with SARS-CoV-2 infection and transmission. Clin Sci (Lond). 2020 Sep;134(17):2315-2317. PMC7484393, F2
Pathway figure: Correction: Unpuzzling COVID-19: tissue-related signaling pathways associated with SARS-CoV-2 infection and transmission
